RHEA:14513: asparaginyl-tRNA synthase (glutamine-hydrolyzing) (part 3 of 3)

- Polynucleobacter asymbioticus (strain DSM 18221 / CIP 109841 / QLW-P1DMWA-1) (Polynucleobacter necessarius subsp. asymbioticus): gatB, Aspartyl/glutamyl-tRNA(Asn/Gln) amidotransferase subunit B (A4T0G5; by sequence model)
- Prochlorococcus marinus (strain AS9601): gatB, Aspartyl/glutamyl-tRNA(Asn/Gln) amidotransferase subunit B (A2BNH6; by sequence model)
- Prochlorococcus marinus (strain MIT 9303): gatB, Aspartyl/glutamyl-tRNA(Asn/Gln) amidotransferase subunit B (A2CDJ8; by sequence model)
- Prochlorococcus marinus (strain MIT 9312): gatB, Aspartyl/glutamyl-tRNA(Asn/Gln) amidotransferase subunit B (Q31DD5; by sequence model)
- Prochlorococcus marinus (strain MIT 9313): gatB, Aspartyl/glutamyl-tRNA(Asn/Gln) amidotransferase subunit B (Q7TUK1; by sequence model)
- Prochlorococcus marinus (strain MIT 9515): gatB, Aspartyl/glutamyl-tRNA(Asn/Gln) amidotransferase subunit B (A2BU03; by sequence model)
- Prochlorococcus marinus (strain NATL1A): gatB, Aspartyl/glutamyl-tRNA(Asn/Gln) amidotransferase subunit B (A2BZG6; by sequence model)
- Prochlorococcus marinus (strain NATL2A): gatB, Aspartyl/glutamyl-tRNA(Asn/Gln) amidotransferase subunit B (Q46I09; by sequence model)
- Prochlorococcus marinus (strain SARG / CCMP1375 / SS120): gatB, Aspartyl/glutamyl-tRNA(Asn/Gln) amidotransferase subunit B (Q7VEG1; by sequence model)
- Prochlorococcus marinus subsp. pastoris (strain CCMP1986 / NIES-2087 / MED4): gatB, Aspartyl/glutamyl-tRNA(Asn/Gln) amidotransferase subunit B (Q7V3M7; by sequence model)
- Prosthecochloris aestuarii (strain DSM 271 / SK 413): gatB, Aspartyl/glutamyl-tRNA(Asn/Gln) amidotransferase subunit B (B4S5P3; by sequence model)
- Protochlamydia amoebophila (strain UWE25): gatB, Aspartyl/glutamyl-tRNA(Asn/Gln) amidotransferase subunit B (Q6MDF6; by sequence model)
- Pseudarthrobacter chlorophenolicus (strain ATCC 700700 / DSM 12829 / CIP 107037 / JCM 12360 / KCTC 9906 / NCIMB 13794 / A6) (Arthrobacter chlorophenolicus): gatB, Aspartyl/glutamyl-tRNA(Asn/Gln) amidotransferase subunit B (B8HFK2; by sequence model)
- Pseudomonas aeruginosa (strain ATCC 15692 / DSM 22644 / CIP 104116 / JCM 14847 / LMG 12228 / 1C / PRS 101 / PAO1): gatB, Aspartyl/glutamyl-tRNA(Asn/Gln) amidotransferase subunit B (Q9HVT7; by sequence model)
- Pseudomonas aeruginosa (strain LESB58): gatB, Aspartyl/glutamyl-tRNA(Asn/Gln) amidotransferase subunit B (B7V024; by sequence model)
- Pseudomonas aeruginosa (strain UCBPP-PA14): gatB, Aspartyl/glutamyl-tRNA(Asn/Gln) amidotransferase subunit B (Q02GV7; by sequence model)
- Pseudomonas entomophila (strain DSM 28517 / CCUG 61470 / CECT 7985 / L48): gatB, Aspartyl/glutamyl-tRNA(Asn/Gln) amidotransferase subunit B (Q1IED4; by sequence model)
- Pseudomonas fluorescens (strain ATCC BAA-477 / NRRL B-23932 / Pf-5): gatB, Aspartyl/glutamyl-tRNA(Asn/Gln) amidotransferase subunit B (Q4KIA9; by sequence model)
- Pseudomonas fluorescens (strain Pf0-1): gatB, Aspartyl/glutamyl-tRNA(Asn/Gln) amidotransferase subunit B (Q3KI28; by sequence model)
- Pseudomonas fluorescens (strain SBW25): gatB, Aspartyl/glutamyl-tRNA(Asn/Gln) amidotransferase subunit B (C3K6Y3; by sequence model)
- Pseudomonas paraeruginosa (strain DSM 24068 / PA7) (Pseudomonas aeruginosa (strain PA7)): gatB, Aspartyl/glutamyl-tRNA(Asn/Gln) amidotransferase subunit B (A6VBJ9; by sequence model)
- Pseudomonas putida (strain ATCC 47054 / DSM 6125 / CFBP 8728 / NCIMB 11950 / KT2440): gatB, Aspartyl/glutamyl-tRNA(Asn/Gln) amidotransferase subunit B (Q88PC0; by sequence model)
- Pseudomonas putida (strain ATCC 700007 / DSM 6899 / JCM 31910 / BCRC 17059 / LMG 24140 / F1): gatB, Aspartyl/glutamyl-tRNA(Asn/Gln) amidotransferase subunit B (A5VZ21; by sequence model)
- Pseudomonas putida (strain GB-1): gatB, Aspartyl/glutamyl-tRNA(Asn/Gln) amidotransferase subunit B (B0KQF9; by sequence model)
- Pseudomonas putida (strain W619): gatB, Aspartyl/glutamyl-tRNA(Asn/Gln) amidotransferase subunit B (B1JDP2; by sequence model)
- Pseudomonas savastanoi pv. phaseolicola (strain 1448A / Race 6) (Pseudomonas syringae pv. phaseolicola (strain 1448A / Race 6)): gatB, Aspartyl/glutamyl-tRNA(Asn/Gln) amidotransferase subunit B (Q48E91; by sequence model)
- Pseudomonas syringae pv. syringae (strain B728a): gatB, Aspartyl/glutamyl-tRNA(Asn/Gln) amidotransferase subunit B (Q4ZNS6; by sequence model)
- Pseudomonas syringae pv. tomato (strain ATCC BAA-871 / DC3000): gatB, Aspartyl/glutamyl-tRNA(Asn/Gln) amidotransferase subunit B (Q87WR8; by sequence model)
- Pseudothermotoga lettingae (strain ATCC BAA-301 / DSM 14385 / NBRC 107922 / TMO) (Thermotoga lettingae): gatB, Aspartyl/glutamyl-tRNA(Asn/Gln) amidotransferase subunit B (A8F5H5; by sequence model)
- Psychrobacter arcticus (strain DSM 17307 / VKM B-2377 / 273-4): gatB, Aspartyl/glutamyl-tRNA(Asn/Gln) amidotransferase subunit B (Q4FUG5; by sequence model)
- Psychrobacter cryohalolentis (strain ATCC BAA-1226 / DSM 17306 / VKM B-2378 / K5): gatB, Aspartyl/glutamyl-tRNA(Asn/Gln) amidotransferase subunit B (Q1QDJ5; by sequence model)
- Ralstonia nicotianae (strain ATCC BAA-1114 / GMI1000) (Ralstonia solanacearum): gatB, Aspartyl/glutamyl-tRNA(Asn/Gln) amidotransferase subunit B (Q8Y3C6; by sequence model)
- Ralstonia pickettii (strain 12J): gatB, Aspartyl/glutamyl-tRNA(Asn/Gln) amidotransferase subunit B (B2U7W0; by sequence model)
- Rhizobium etli (strain ATCC 51251 / DSM 11541 / JCM 21823 / NBRC 15573 / CFN 42): gatB, Aspartyl/glutamyl-tRNA(Asn/Gln) amidotransferase subunit B (Q2K933; by sequence model)
- Rhizobium etli (strain CIAT 652): gatB, Aspartyl/glutamyl-tRNA(Asn/Gln) amidotransferase subunit B (B3PXX8; by sequence model)
- Rhizobium johnstonii (strain DSM 114642 / LMG 32736 / 3841) (Rhizobium leguminosarum bv. viciae): gatB, Aspartyl/glutamyl-tRNA(Asn/Gln) amidotransferase subunit B (Q1MHI9; by sequence model)
- Rhizobium leguminosarum bv. trifolii (strain WSM2304): gatB, Aspartyl/glutamyl-tRNA(Asn/Gln) amidotransferase subunit B (B5ZMJ6; by sequence model)
- Rhizobium meliloti (strain 1021) (Ensifer meliloti) (Sinorhizobium meliloti): gatB, Aspartyl/glutamyl-tRNA(Asn/Gln) amidotransferase subunit B (Q92QK5; by sequence model)
- Rhizorhabdus wittichii (strain DSM 6014 / CCUG 31198 / JCM 15750 / NBRC 105917 / EY 4224 / RW1) (Sphingomonas wittichii): gatB, Aspartyl/glutamyl-tRNA(Asn/Gln) amidotransferase subunit B (A5V3U9; by sequence model)
- Rhodococcus erythropolis (strain PR4 / NBRC 100887): gatB, Aspartyl/glutamyl-tRNA(Asn/Gln) amidotransferase subunit B (C0ZXL3; by sequence model)
- Rhodococcus jostii (strain RHA1): gatB, Aspartyl/glutamyl-tRNA(Asn/Gln) amidotransferase subunit B (Q0S2I1; by sequence model)
- Rhodococcus opacus (strain B4): gatB, Aspartyl/glutamyl-tRNA(Asn/Gln) amidotransferase subunit B (C1B2L3; by sequence model)
- Rhodopirellula baltica (strain DSM 10527 / NCIMB 13988 / SH1): gatB, Aspartyl/glutamyl-tRNA(Asn/Gln) amidotransferase subunit B (Q7UK56; by sequence model)
- Rhodopseudomonas palustris (strain ATCC BAA-98 / CGA009): gatB, Aspartyl/glutamyl-tRNA(Asn/Gln) amidotransferase subunit B (P61347; by sequence model)
- Rhodopseudomonas palustris (strain BisA53): gatB, Aspartyl/glutamyl-tRNA(Asn/Gln) amidotransferase subunit B (Q07L96; by sequence model)
- Rhodopseudomonas palustris (strain BisB18): gatB, Aspartyl/glutamyl-tRNA(Asn/Gln) amidotransferase subunit B (Q215W3; by sequence model)
- Rhodopseudomonas palustris (strain BisB5): gatB, Aspartyl/glutamyl-tRNA(Asn/Gln) amidotransferase subunit B (Q135J9; by sequence model)
- Rhodopseudomonas palustris (strain HaA2): gatB, Aspartyl/glutamyl-tRNA(Asn/Gln) amidotransferase subunit B (Q2IXB5; by sequence model)
- Rhodospirillum centenum (strain ATCC 51521 / SW): gatB, Aspartyl/glutamyl-tRNA(Asn/Gln) amidotransferase subunit B (B6IPU4; by sequence model)
- Rhodospirillum rubrum (strain ATCC 11170 / ATH 1.1.1 / DSM 467 / LMG 4362 / NCIMB 8255 / S1): gatB, Aspartyl/glutamyl-tRNA(Asn/Gln) amidotransferase subunit B (Q2RPH5; by sequence model)
- Rickettsia africae (strain ESF-5): gatB, Aspartyl/glutamyl-tRNA(Asn/Gln) amidotransferase subunit B (C3PMI9; by sequence model)
- Rickettsia bellii (strain OSU 85-389): gatB, Aspartyl/glutamyl-tRNA(Asn/Gln) amidotransferase subunit B (A8GV45; by sequence model)
- Rickettsia bellii (strain RML369-C): gatB, Aspartyl/glutamyl-tRNA(Asn/Gln) amidotransferase subunit B (Q1RHE8; by sequence model)
- Rickettsia canadensis (strain McKiel): gatB, Aspartyl/glutamyl-tRNA(Asn/Gln) amidotransferase subunit B (A8EXM0; by sequence model)
- Rickettsia conorii (strain ATCC VR-613 / Malish 7): gatB, Aspartyl/glutamyl-tRNA(Asn/Gln) amidotransferase subunit B (Q92J76; by sequence model)
- Rickettsia felis (strain ATCC VR-1525 / URRWXCal2) (Rickettsia azadi): gatB, Aspartyl/glutamyl-tRNA(Asn/Gln) amidotransferase subunit B (Q4UKF0; by sequence model)
- Rickettsia peacockii (strain Rustic): gatB, Aspartyl/glutamyl-tRNA(Asn/Gln) amidotransferase subunit B (C4K0R5; by sequence model)
- Rickettsia prowazekii (strain Madrid E): gatB, Aspartyl/glutamyl-tRNA(Asn/Gln) amidotransferase subunit B (Q9ZE11; by sequence model)
- Rickettsia rickettsii (strain Iowa): gatB, Aspartyl/glutamyl-tRNA(Asn/Gln) amidotransferase subunit B (B0BWC2; by sequence model)
- Rickettsia rickettsii (strain Sheila Smith): gatB, Aspartyl/glutamyl-tRNA(Asn/Gln) amidotransferase subunit B (A8GQX6; by sequence model)
- Rickettsia typhi (strain ATCC VR-144 / Wilmington): gatB, Aspartyl/glutamyl-tRNA(Asn/Gln) amidotransferase subunit B (Q68XL7; by sequence model)
- Rippkaea orientalis (strain PCC 8801 / RF-1) (Cyanothece sp. (strain PCC 8801)): gatB, Aspartyl/glutamyl-tRNA(Asn/Gln) amidotransferase subunit B (B7K293; by sequence model)
- Roseiflexus castenholzii (strain DSM 13941 / HLO8): gatB, Aspartyl/glutamyl-tRNA(Asn/Gln) amidotransferase subunit B (A7NQY6; by sequence model)
- Roseiflexus sp. (strain RS-1): gatB, Aspartyl/glutamyl-tRNA(Asn/Gln) amidotransferase subunit B (A5USB5; by sequence model)
- Roseobacter denitrificans (strain ATCC 33942 / OCh 114) (Erythrobacter sp. (strain OCh 114)) (Roseobacter denitrificans): gatB, Aspartyl/glutamyl-tRNA(Asn/Gln) amidotransferase subunit B (Q163L1; by sequence model)
- Ruegeria pomeroyi (strain ATCC 700808 / DSM 15171 / DSS-3) (Silicibacter pomeroyi): gatB, Aspartyl/glutamyl-tRNA(Asn/Gln) amidotransferase subunit B (Q5LPK1; by sequence model)
- Ruegeria sp. (strain TM1040) (Silicibacter sp.): gatB, Aspartyl/glutamyl-tRNA(Asn/Gln) amidotransferase subunit B (Q1GIT2; by sequence model)
- Ruminiclostridium cellulolyticum (strain ATCC 35319 / DSM 5812 / JCM 6584 / H10) (Clostridium cellulolyticum): gatB, Aspartyl/glutamyl-tRNA(Asn/Gln) amidotransferase subunit B (B8I602; by sequence model)
- Ruthia magnifica subsp. Calyptogena magnifica: gatB, Aspartyl/glutamyl-tRNA(Asn/Gln) amidotransferase subunit B (A1AW14; by sequence model)
- Saccharolobus solfataricus (strain ATCC 35092 / DSM 1617 / JCM 11322 / P2) (Sulfolobus solfataricus): gatB, Aspartyl/glutamyl-tRNA(Asn/Gln) amidotransferase subunit B (Q980Q3; by sequence model)
- Saccharophagus degradans (strain 2-40 / ATCC 43961 / DSM 17024): gatB, Aspartyl/glutamyl-tRNA(Asn/Gln) amidotransferase subunit B (Q21FS7; by sequence model)
- Salinibacter ruber (strain DSM 13855 / M31): gatB, Aspartyl/glutamyl-tRNA(Asn/Gln) amidotransferase subunit B (Q2S1B9; by sequence model)
- Salinispora arenicola (strain CNS-205): gatB, Aspartyl/glutamyl-tRNA(Asn/Gln) amidotransferase subunit B (A8M5E7; by sequence model)
- Salinispora tropica (strain ATCC BAA-916 / DSM 44818 / JCM 13857 / NBRC 105044 / CNB-440): gatB, Aspartyl/glutamyl-tRNA(Asn/Gln) amidotransferase subunit B (A4X491; by sequence model)
- Shouchella clausii (strain KSM-K16) (Alkalihalobacillus clausii): gatB, Aspartyl/glutamyl-tRNA(Asn/Gln) amidotransferase subunit B (Q5WJ19; by sequence model)
- Sinorhizobium fredii (strain NBRC 101917 / NGR234): gatB, Aspartyl/glutamyl-tRNA(Asn/Gln) amidotransferase subunit B (C3MAA7; by sequence model)
- Sinorhizobium medicae (strain WSM419) (Ensifer medicae): gatB, Aspartyl/glutamyl-tRNA(Asn/Gln) amidotransferase subunit B (A6U821; by sequence model)
- Solidesulfovibrio magneticus (strain ATCC 700980 / DSM 13731 / RS-1) (Desulfovibrio magneticus): gatB, Aspartyl/glutamyl-tRNA(Asn/Gln) amidotransferase subunit B (C4XIR3; by sequence model)
- Staphylococcus aureus: gatB, Aspartyl/glutamyl-tRNA(Asn/Gln) amidotransferase subunit B (Q9RF06; by sequence model)
- Staphylococcus aureus (strain COL): gatB, Aspartyl/glutamyl-tRNA(Asn/Gln) amidotransferase subunit B (Q5HEM3; by sequence model)
- Staphylococcus aureus (strain JH1): gatB, Aspartyl/glutamyl-tRNA(Asn/Gln) amidotransferase subunit B (A6U304; by sequence model)
- Staphylococcus aureus (strain JH9): gatB, Aspartyl/glutamyl-tRNA(Asn/Gln) amidotransferase subunit B (A5IU66; by sequence model)
- Staphylococcus aureus (strain MRSA252): gatB, Aspartyl/glutamyl-tRNA(Asn/Gln) amidotransferase subunit B (Q6GFF8; by sequence model)
- Staphylococcus aureus (strain MSSA476): gatB, Aspartyl/glutamyl-tRNA(Asn/Gln) amidotransferase subunit B (Q6G834; by sequence model)
- Staphylococcus aureus (strain MW2): gatB, Aspartyl/glutamyl-tRNA(Asn/Gln) amidotransferase subunit B (P64202; by sequence model)
- Staphylococcus aureus (strain Mu3 / ATCC 700698): gatB, Aspartyl/glutamyl-tRNA(Asn/Gln) amidotransferase subunit B (A7X426; by sequence model)
- Staphylococcus aureus (strain Mu50 / ATCC 700699): gatB, Aspartyl/glutamyl-tRNA(Asn/Gln) amidotransferase subunit B (P64201; curator inference; PMID:16809541)
- Staphylococcus aureus (strain N315): gatB, Aspartyl/glutamyl-tRNA(Asn/Gln) amidotransferase subunit B (P99169; by sequence model)
- Staphylococcus aureus (strain NCTC 8325 / PS 47): gatB, Aspartyl/glutamyl-tRNA(Asn/Gln) amidotransferase subunit B (Q2FWZ0; by sequence model)
- Staphylococcus aureus (strain Newman): gatB, Aspartyl/glutamyl-tRNA(Asn/Gln) amidotransferase subunit B (A6QIC7; by sequence model)
- Staphylococcus aureus (strain USA300 / TCH1516): gatB, Aspartyl/glutamyl-tRNA(Asn/Gln) amidotransferase subunit B (A8Z2R3; by sequence model)
- Staphylococcus aureus (strain USA300): gatB, Aspartyl/glutamyl-tRNA(Asn/Gln) amidotransferase subunit B (Q2FFJ6; by sequence model)
- Staphylococcus aureus (strain bovine RF122 / ET3-1): gatB, Aspartyl/glutamyl-tRNA(Asn/Gln) amidotransferase subunit B (Q2YU27; by sequence model)
- Staphylococcus carnosus (strain TM300): gatB, Aspartyl/glutamyl-tRNA(Asn/Gln) amidotransferase subunit B (B9DMT7; by sequence model)
- Staphylococcus epidermidis (strain ATCC 12228 / FDA PCI 1200): gatB, Aspartyl/glutamyl-tRNA(Asn/Gln) amidotransferase subunit B (Q8CRU4; by sequence model)
- Staphylococcus epidermidis (strain ATCC 35984 / DSM 28319 / BCRC 17069 / CCUG 31568 / BM 3577 / RP62A): gatB, Aspartyl/glutamyl-tRNA(Asn/Gln) amidotransferase subunit B (Q5HN35; by sequence model)
- Staphylococcus haemolyticus (strain JCSC1435): gatB, Aspartyl/glutamyl-tRNA(Asn/Gln) amidotransferase subunit B (Q4L7L3; by sequence model)
- Staphylococcus saprophyticus subsp. saprophyticus (strain ATCC 15305 / DSM 20229 / NCIMB 8711 / NCTC 7292 / S-41): gatB, Aspartyl/glutamyl-tRNA(Asn/Gln) amidotransferase subunit B (Q49YU3; by sequence model)
- Staphylococcus sp: gatB, Aspartyl/glutamyl-tRNA(Asn/Gln) amidotransferase subunit B (Q45486; by sequence model)
- Streptococcus agalactiae serotype III (strain NEM316): gatB, Aspartyl/glutamyl-tRNA(Asn/Gln) amidotransferase subunit B (Q8E3P5; by sequence model)
- Streptococcus agalactiae serotype Ia (strain ATCC 27591 / A909 / CDC SS700): gatB, Aspartyl/glutamyl-tRNA(Asn/Gln) amidotransferase subunit B (Q3JZM2; by sequence model)
- Streptococcus agalactiae serotype V (strain ATCC BAA-611 / 2603 V/R): gatB, Aspartyl/glutamyl-tRNA(Asn/Gln) amidotransferase subunit B (Q8DY26; by sequence model)
- Streptococcus equi subsp. equi (strain 4047): gatB, Aspartyl/glutamyl-tRNA(Asn/Gln) amidotransferase subunit B (C0M7E9; by sequence model)
- Streptococcus equi subsp. zooepidemicus (strain H70): gatB, Aspartyl/glutamyl-tRNA(Asn/Gln) amidotransferase subunit B (C0ME96; by sequence model)
- Streptococcus equi subsp. zooepidemicus (strain MGCS10565): gatB, Aspartyl/glutamyl-tRNA(Asn/Gln) amidotransferase subunit B (B4U198; by sequence model)
- Streptococcus gordonii (strain Challis / ATCC 35105 / BCRC 15272 / CH1 / DL1 / V288): gatB, Aspartyl/glutamyl-tRNA(Asn/Gln) amidotransferase subunit B (A8AVE3; by sequence model)
- Streptococcus mutans serotype c (strain ATCC 700610 / UA159): gatB, Aspartyl/glutamyl-tRNA(Asn/Gln) amidotransferase subunit B (Q8DSG6; by sequence model)
- Streptococcus pneumoniae (strain 70585): gatB, Aspartyl/glutamyl-tRNA(Asn/Gln) amidotransferase subunit B (C1C5H1; by sequence model)
- Streptococcus pneumoniae (strain ATCC 700669 / Spain 23F-1): gatB, Aspartyl/glutamyl-tRNA(Asn/Gln) amidotransferase subunit B (B8ZLK0; by sequence model)
- Streptococcus pneumoniae (strain ATCC BAA-255 / R6): gatB, Aspartyl/glutamyl-tRNA(Asn/Gln) amidotransferase subunit B (Q8DR11; by sequence model)
- Streptococcus pneumoniae (strain CGSP14): gatB, Aspartyl/glutamyl-tRNA(Asn/Gln) amidotransferase subunit B (B2ILX7; by sequence model)
- Streptococcus pneumoniae (strain Hungary19A-6): gatB, Aspartyl/glutamyl-tRNA(Asn/Gln) amidotransferase subunit B (B1I9M7; by sequence model)
- Streptococcus pneumoniae (strain JJA): gatB, Aspartyl/glutamyl-tRNA(Asn/Gln) amidotransferase subunit B (C1CCJ9; by sequence model)
- Streptococcus pneumoniae (strain P1031): gatB, Aspartyl/glutamyl-tRNA(Asn/Gln) amidotransferase subunit B (C1CIT7; by sequence model)
- Streptococcus pneumoniae (strain Taiwan19F-14): gatB, Aspartyl/glutamyl-tRNA(Asn/Gln) amidotransferase subunit B (C1CPU6; by sequence model)
- Streptococcus pneumoniae serotype 19F (strain G54): gatB, Aspartyl/glutamyl-tRNA(Asn/Gln) amidotransferase subunit B (B5E1P6; by sequence model)
- Streptococcus pneumoniae serotype 2 (strain D39 / NCTC 7466): gatB, Aspartyl/glutamyl-tRNA(Asn/Gln) amidotransferase subunit B (Q04M42; by sequence model)
- Streptococcus pneumoniae serotype 4 (strain ATCC BAA-334 / TIGR4): gatB, Aspartyl/glutamyl-tRNA(Asn/Gln) amidotransferase subunit B (Q97SE7; by sequence model)
- Streptococcus pyogenes serotype M1: gatB, Aspartyl/glutamyl-tRNA(Asn/Gln) amidotransferase subunit B (Q99YC1; by sequence model)
- Streptococcus pyogenes serotype M12 (strain MGAS2096): gatB, Aspartyl/glutamyl-tRNA(Asn/Gln) amidotransferase subunit B (Q1JA75; by sequence model)
- Streptococcus pyogenes serotype M12 (strain MGAS9429): gatB, Aspartyl/glutamyl-tRNA(Asn/Gln) amidotransferase subunit B (Q1JKC8; by sequence model)
- Streptococcus pyogenes serotype M18 (strain MGAS8232): gatB, Aspartyl/glutamyl-tRNA(Asn/Gln) amidotransferase subunit B (Q8NZM1; by sequence model)
- Streptococcus pyogenes serotype M2 (strain MGAS10270): gatB, Aspartyl/glutamyl-tRNA(Asn/Gln) amidotransferase subunit B (Q1JFC0; by sequence model)
- Streptococcus pyogenes serotype M28 (strain MGAS6180): gatB, Aspartyl/glutamyl-tRNA(Asn/Gln) amidotransferase subunit B (Q48RQ5; by sequence model)
- Streptococcus pyogenes serotype M3 (strain ATCC BAA-595 / MGAS315): gatB, Aspartyl/glutamyl-tRNA(Asn/Gln) amidotransferase subunit B (P0DB26; by sequence model)
- Streptococcus pyogenes serotype M3 (strain SSI-1): gatB, Aspartyl/glutamyl-tRNA(Asn/Gln) amidotransferase subunit B (P0DB27; by sequence model)
- Streptococcus pyogenes serotype M4 (strain MGAS10750): gatB, Aspartyl/glutamyl-tRNA(Asn/Gln) amidotransferase subunit B (Q1J570; by sequence model)
- Streptococcus pyogenes serotype M49 (strain NZ131): gatB, Aspartyl/glutamyl-tRNA(Asn/Gln) amidotransferase subunit B (B5XHZ8; by sequence model)
- Streptococcus pyogenes serotype M5 (strain Manfredo): gatB, Aspartyl/glutamyl-tRNA(Asn/Gln) amidotransferase subunit B (A2RCV8; by sequence model)
- Streptococcus pyogenes serotype M6 (strain ATCC BAA-946 / MGAS10394): gatB, Aspartyl/glutamyl-tRNA(Asn/Gln) amidotransferase subunit B (Q5XAC8; by sequence model)
- Streptococcus sanguinis (strain SK36): gatB, Aspartyl/glutamyl-tRNA(Asn/Gln) amidotransferase subunit B (A3CLF9; by sequence model)
- Streptococcus suis (strain 05ZYH33): gatB, Aspartyl/glutamyl-tRNA(Asn/Gln) amidotransferase subunit B (A4VT84; by sequence model)
- Streptococcus suis (strain 98HAH33): gatB, Aspartyl/glutamyl-tRNA(Asn/Gln) amidotransferase subunit B (A4VZG6; by sequence model)
- Streptococcus thermophilus (strain ATCC BAA-250 / LMG 18311): gatB, Aspartyl/glutamyl-tRNA(Asn/Gln) amidotransferase subunit B (Q5M313; by sequence model)
- Streptococcus thermophilus (strain ATCC BAA-491 / LMD-9): gatB, Aspartyl/glutamyl-tRNA(Asn/Gln) amidotransferase subunit B (Q03J82; by sequence model)
- Streptococcus thermophilus (strain CNRZ 1066): gatB, Aspartyl/glutamyl-tRNA(Asn/Gln) amidotransferase subunit B (Q5LYF0; by sequence model)
- Streptococcus uberis (strain ATCC BAA-854 / 0140J): gatB, Aspartyl/glutamyl-tRNA(Asn/Gln) amidotransferase subunit B (B9DVG5; by sequence model)
- Streptomyces avermitilis (strain ATCC 31267 / DSM 46492 / JCM 5070 / NBRC 14893 / NCIMB 12804 / NRRL 8165 / MA-4680): gatB, Aspartyl/glutamyl-tRNA(Asn/Gln) amidotransferase subunit B (Q82JL2; by sequence model)
- Streptomyces coelicolor (strain ATCC BAA-471 / A3(2) / M145): gatB, Aspartyl/glutamyl-tRNA(Asn/Gln) amidotransferase subunit B (Q9Z578; by sequence model)
- Stutzerimonas stutzeri (strain A1501) (Pseudomonas stutzeri): gatB, Aspartyl/glutamyl-tRNA(Asn/Gln) amidotransferase subunit B (A4VIA8; by sequence model)
- Sulfolobus acidocaldarius (strain ATCC 33909 / DSM 639 / JCM 8929 / NBRC 15157 / NCIMB 11770): gatB, Aspartyl/glutamyl-tRNA(Asn/Gln) amidotransferase subunit B (Q4JAU9; by sequence model)
- Sulfurimonas denitrificans (strain ATCC 33889 / DSM 1251) (Thiomicrospira denitrificans (strain ATCC 33889 / DSM 1251)): gatB, Aspartyl/glutamyl-tRNA(Asn/Gln) amidotransferase subunit B (Q30QX0; by sequence model)
- Sulfurisphaera tokodaii (strain DSM 16993 / JCM 10545 / NBRC 100140 / 7) (Sulfolobus tokodaii): gatB, Aspartyl/glutamyl-tRNA(Asn/Gln) amidotransferase subunit B (Q975Z6; by sequence model)
- Sulfurovum sp. (strain NBC37-1): gatB, Aspartyl/glutamyl-tRNA(Asn/Gln) amidotransferase subunit B (A6QAM1; by sequence model)
- Symbiobacterium thermophilum (strain DSM 24528 / JCM 14929 / IAM 14863 / T): gatB, Aspartyl/glutamyl-tRNA(Asn/Gln) amidotransferase subunit B (Q67KJ3; by sequence model)
- Synechococcus elongatus (strain ATCC 33912 / PCC 7942 / FACHB-805) (Anacystis nidulans R2): gatB, Aspartyl/glutamyl-tRNA(Asn/Gln) amidotransferase subunit B (Q31S19; by sequence model)
- Synechococcus sp. (strain ATCC 27144 / PCC 6301 / SAUG 1402/1) (Anacystis nidulans): gatB, Aspartyl/glutamyl-tRNA(Asn/Gln) amidotransferase subunit B (Q5N294; by sequence model)
- Synechococcus sp. (strain CC9605): gatB, Aspartyl/glutamyl-tRNA(Asn/Gln) amidotransferase subunit B (Q3AGQ3; by sequence model)
- Synechococcus sp. (strain CC9902): gatB, Aspartyl/glutamyl-tRNA(Asn/Gln) amidotransferase subunit B (Q3AVV7; by sequence model)
- Synechococcus sp. (strain JA-2-3B'a(2-13)) (Cyanobacteria bacterium Yellowstone B-Prime): gatB, Aspartyl/glutamyl-tRNA(Asn/Gln) amidotransferase subunit B (Q2JNH3; by sequence model)
- Synechococcus sp. (strain JA-3-3Ab) (Cyanobacteria bacterium Yellowstone A-Prime): gatB, Aspartyl/glutamyl-tRNA(Asn/Gln) amidotransferase subunit B (Q2JXB3; by sequence model)
- Synechococcus sp. (strain WH7803): gatB, Aspartyl/glutamyl-tRNA(Asn/Gln) amidotransferase subunit B (A5GPE6; by sequence model)
- Synechocystis sp. (strain ATCC 27184 / PCC 6803 / Kazusa): gatB, Aspartyl/glutamyl-tRNA(Asn/Gln) amidotransferase subunit B (P74215; by sequence model)
- Syntrophotalea carbinolica (strain DSM 2380 / NBRC 103641 / GraBd1) (Pelobacter carbinolicus): gatB, Aspartyl/glutamyl-tRNA(Asn/Gln) amidotransferase subunit B (Q3A2J9; by sequence model)
- Syntrophus aciditrophicus (strain SB): gatB1, Aspartyl/glutamyl-tRNA(Asn/Gln) amidotransferase subunit B-1 (Q2LPY6; by sequence model); gatB2, Aspartyl/glutamyl-tRNA(Asn/Gln) amidotransferase subunit B-2 (Q2LXN0; by sequence model)
- Teredinibacter turnerae (strain ATCC 39867 / T7901): gatB, Aspartyl/glutamyl-tRNA(Asn/Gln) amidotransferase subunit B (C5BSY9; by sequence model)
- Thermoanaerobacter pseudethanolicus (strain ATCC 33223 / 39E) (Clostridium thermohydrosulfuricum): gatB, Aspartyl/glutamyl-tRNA(Asn/Gln) amidotransferase subunit B (B0KBN3; by sequence model)
- Thermoanaerobacter sp. (strain X514): gatB, Aspartyl/glutamyl-tRNA(Asn/Gln) amidotransferase subunit B (B0K3S4; by sequence model)
- Thermobifida fusca (strain YX): gatB, Aspartyl/glutamyl-tRNA(Asn/Gln) amidotransferase subunit B (Q47SC0; by sequence model)
- Thermodesulfovibrio yellowstonii (strain ATCC 51303 / DSM 11347 / YP87): gatB, Aspartyl/glutamyl-tRNA(Asn/Gln) amidotransferase subunit B (B5YL60; by sequence model)
- Thermomicrobium roseum (strain ATCC 27502 / DSM 5159 / P-2): gatB, Aspartyl/glutamyl-tRNA(Asn/Gln) amidotransferase subunit B (B9KZK4; by sequence model)
- Thermosipho africanus (strain TCF52B): gatB, Aspartyl/glutamyl-tRNA(Asn/Gln) amidotransferase subunit B (B7IHR3; by sequence model)
- Thermosipho melanesiensis (strain DSM 12029 / CIP 104789 / BI429): gatB, Aspartyl/glutamyl-tRNA(Asn/Gln) amidotransferase subunit B (A6LLK6; by sequence model)
- Thermosynechococcus vestitus (strain NIES-2133 / IAM M-273 / BP-1): gatB, Aspartyl/glutamyl-tRNA(Asn/Gln) amidotransferase subunit B (Q8DGC4; by sequence model)
- Thermotoga maritima (strain ATCC 43589 / DSM 3109 / JCM 10099 / NBRC 100826 / MSB8): gatB, Aspartyl/glutamyl-tRNA(Asn/Gln) amidotransferase subunit B (Q9X100; by sequence model)
- Thermotoga neapolitana (strain ATCC 49049 / DSM 4359 / NBRC 107923 / NS-E): gatB, Aspartyl/glutamyl-tRNA(Asn/Gln) amidotransferase subunit B (B9K942; by sequence model)
- Thermotoga petrophila (strain ATCC BAA-488 / DSM 13995 / JCM 10881 / RKU-1): gatB, Aspartyl/glutamyl-tRNA(Asn/Gln) amidotransferase subunit B (A5IMT3; by sequence model)
- Thermotoga sp. (strain RQ2): gatB, Aspartyl/glutamyl-tRNA(Asn/Gln) amidotransferase subunit B (B1LC74; by sequence model)
- Thermus thermophilus (strain ATCC 27634 / DSM 579 / HB8): gatB, Aspartyl/glutamyl-tRNA(Asn/Gln) amidotransferase subunit B (Q9LCX2; by sequence model)
- Thermus thermophilus (strain ATCC BAA-163 / DSM 7039 / HB27): gatB, Aspartyl/glutamyl-tRNA(Asn/Gln) amidotransferase subunit B (Q72H75; by sequence model)
- Thioalkalivibrio sulfidiphilus (strain HL-EbGR7): gatB, Aspartyl/glutamyl-tRNA(Asn/Gln) amidotransferase subunit B (B8GL96; by sequence model)
- Thiobacillus denitrificans (strain ATCC 25259 / T1): gatB, Aspartyl/glutamyl-tRNA(Asn/Gln) amidotransferase subunit B (Q3SM40; by sequence model)
- Treponema denticola (strain ATCC 35405 / DSM 14222 / CIP 103919 / JCM 8153 / KCTC 15104): gatB, Aspartyl/glutamyl-tRNA(Asn/Gln) amidotransferase subunit B (P61348; by sequence model)
- Treponema pallidum (strain DSM 117211 / Nichols): gatC, Glutamyl-tRNA(Gln) amidotransferase subunit C (O83982); gatB, Aspartyl/glutamyl-tRNA(Asn/Gln) amidotransferase subunit B (O83984; by sequence model)
- Treponema pallidum subsp. pallidum (strain SS14): gatB, Aspartyl/glutamyl-tRNA(Asn/Gln) amidotransferase subunit B (B2S4Q8; by sequence model)
- Trichlorobacter lovleyi (strain ATCC BAA-1151 / DSM 17278 / SZ) (Geobacter lovleyi): gatB, Aspartyl/glutamyl-tRNA(Asn/Gln) amidotransferase subunit B (B3EA25; by sequence model)
- Trichodesmium erythraeum (strain IMS101): gatB, Aspartyl/glutamyl-tRNA(Asn/Gln) amidotransferase subunit B (Q10XY9; by sequence model)
- Trichormus variabilis (strain ATCC 29413 / PCC 7937) (Anabaena variabilis): gatB, Aspartyl/glutamyl-tRNA(Asn/Gln) amidotransferase subunit B (Q3M629; by sequence model)
- Tropheryma whipplei (strain TW08/27) (Whipple's bacillus): gatB, Aspartyl/glutamyl-tRNA(Asn/Gln) amidotransferase subunit B (Q83HX1; by sequence model)
- Tropheryma whipplei (strain Twist) (Whipple's bacillus): gatB, Aspartyl/glutamyl-tRNA(Asn/Gln) amidotransferase subunit B (Q83GA2; by sequence model)
- Ureaplasma parvum serovar 3 (strain ATCC 27815 / 27 / NCTC 11736): gatB, Aspartyl/glutamyl-tRNA(Asn/Gln) amidotransferase subunit B (B1AJI4; by sequence model)
- Ureaplasma parvum serovar 3 (strain ATCC 700970): gatB, Aspartyl/glutamyl-tRNA(Asn/Gln) amidotransferase subunit B (Q9PPU6; by sequence model)
- Ureaplasma urealyticum serovar 10 (strain ATCC 33699 / Western): gatB, Aspartyl/glutamyl-tRNA(Asn/Gln) amidotransferase subunit B (B5ZC51; by sequence model)
- Variovorax paradoxus (strain S110): gatB, Aspartyl/glutamyl-tRNA(Asn/Gln) amidotransferase subunit B (C5CY39; by sequence model)
- Vesicomyosocius okutanii subsp. Calyptogena okutanii (strain HA): gatB, Aspartyl/glutamyl-tRNA(Asn/Gln) amidotransferase subunit B (A5CX66; by sequence model)
- Wolbachia pipientis subsp. Culex pipiens (strain wPip): gatB, Aspartyl/glutamyl-tRNA(Asn/Gln) amidotransferase subunit B (B3CN64; by sequence model)
- Wolbachia pipientis wMel: gatB, Aspartyl/glutamyl-tRNA(Asn/Gln) amidotransferase subunit B (P61349; by sequence model)
- Wolbachia sp. subsp. Brugia malayi (strain TRS): gatB, Aspartyl/glutamyl-tRNA(Asn/Gln) amidotransferase subunit B (Q5GRT2; by sequence model)
- Wolbachia sp. subsp. Drosophila simulans (strain wRi): gatB, Aspartyl/glutamyl-tRNA(Asn/Gln) amidotransferase subunit B (C0R5B9; by sequence model)
- Wolinella succinogenes (strain ATCC 29543 / DSM 1740 / CCUG 13145 / JCM 31913 / LMG 7466 / NCTC 11488 / FDC 602W) (Vibrio succinogenes): gatB, Aspartyl/glutamyl-tRNA(Asn/Gln) amidotransferase subunit B (Q7M7Y2; by sequence model)
- Xanthobacter versatilis: gatB, Aspartyl/glutamyl-tRNA(Asn/Gln) amidotransferase subunit B (A7IMA9; by sequence model)
- Zymomonas mobilis subsp. mobilis (strain ATCC 31821 / ZM4 / CP4): gatB, Aspartyl/glutamyl-tRNA(Asn/Gln) amidotransferase subunit B (Q5NPF4; by sequence model)

Literature: PMID:11880622, PMID:19520089, PMID:11585842, PMID:16809541, PMID:10966471, PMID:9789001
